MNXR161285: Phospholipid: diacylglycerol acyltransferase (16:1(9Z)/20:5(5Z,8Z,11Z,14Z,17Z)/18:3(6Z,9Z,12Z))

Reaction: 1,2-Diacyl-sn-glycerol(16:1(9Z)/20:5(5Z,8Z,11Z,14Z,17Z)) + Phosphatidylethanolamine(16:1(9Z)/18:3(6Z,9Z,12Z)) = Triacylglycerol (16:1(9Z)/20:5(5Z,8Z,11Z,14Z,17Z)/18:3(6Z,9Z,12Z)) + a 1-acyl-sn-glycero-3-phosphoethanolamine (n-C16:1)
Not balanced or not checked.
Compounds:
- 1,2-Diacyl-sn-glycerol(16:1(9Z)/20:5(5Z,8Z,11Z,14Z,17Z)) (MNXM1091529; biggM:12dgr1619Z205n3)
- Phosphatidylethanolamine(16:1(9Z)/18:3(6Z,9Z,12Z)) (MNXM1093861; biggM:pe1619Z183n6)
- Triacylglycerol (16:1(9Z)/20:5(5Z,8Z,11Z,14Z,17Z)/18:3(6Z,9Z,12Z)) (MNXM1094208; biggM:tag1619Z205n3183n6)
- a 1-acyl-sn-glycero-3-phosphoethanolamine (n-C16:1) (MNXM6601; metacycM:CPD0-2151), C21H42NO7P, charge 0, SMILES CCCCCCCCC=CCCCCCC(=O)OC[C@@H](O)COP(=O)([O-])OCC[NH3+]

The same reaction in each source database:
- BiGG PLDAGAT_HDE_EPA_GLNA_PE_11_c (Phospholipid: diacylglycerol acyltransferase (16:1(9Z)/20:5(5Z,8Z,11Z,14Z,17Z)/18:3(6Z,9Z,12Z))): 1-Acyl-sn-glycero-3-phosphoethanolamine (n-C16:1) + Triacylglycerol (16:1(9Z)/20:5(5Z,8Z,11Z,14Z,17Z)/18:3(6Z,9Z,12Z)) = 1,2-Diacyl-sn-glycerol(16:1(9Z)/20:5(5Z,8Z,11Z,14Z,17Z)) + Phosphatidylethanolamine(16:1(9Z)/18:3(6Z,9Z,12Z))
